# NorR regulon

Organism: Burkholderia phymatum STM815
Source: RegPrecise 3
Regulator type: Transcription factor
Regulation mode: activator (repressor)
Size: 2 genes in 2 operons
Method: comparative genomics reconstruction; positions are relative to the first gene's start codon

Regulated operons:
Operon norR
  Sites: AAGGGTTAAAACGACTACA at 5 (score 4.1); AGAAGTCAAATTGACTGCA at 26 (score 5.2)
  norR (Bphy_4025): anaerobic nitric oxide reductase transcription regulator, Fis family
Operon hmp
  Sites: TGCAGTCAATTTGACTTCT at -176 (score 5.2); TGTAGTCGTTTTAACCCTT at -155 (score 4.1)
  hmp (Bphy_4026): Flavohemoprotein (Hemoglobin-like protein) (Flavohemoglobin) (Nitric oxide dioxygenase) (EC 1.14.12.17)

Biological process: Nitrosative stress response
Effector: Nitric oxide
Regulator family: Fis
Regulator locus tag: Bphy_4025
Regulog: NorR - Burkholderia
